MNXR203549: reaction in the MetaNetX namespace

Reaction: a 5'-end 5'-phospho-2'-deoxyribonucleotide in single-stranded DNA (MNXM1563503) + H2O (WATER) = a 5'-end 5'-dephospho-2'-deoxyribonucleotide in single-stranded DNA (MNXM1563504) + phosphate (MNXM9)
Not balanced or not checked.
Compounds:
- a 5'-end 5'-phospho-2'-deoxyribonucleotide in single-stranded DNA (MNXM1563503; rheaG:19868)
- H2O (WATER; mnx:WATER), H2O, charge 0, SMILES [H]O[H]
- a 5'-end 5'-dephospho-2'-deoxyribonucleotide in single-stranded DNA (MNXM1563504; rheaG:19869)
- phosphate (MNXM9; chebi:43474), HO4P, charge -2, SMILES [H]OP(=O)([O-])[O-]

The same reaction in each source database:
- Rhea 82335: a 5'-end 5'-phospho-2'-deoxyribonucleotide in single-stranded DNA + H2O = a 5'-end 5'-dephospho-2'-deoxyribonucleotide in single-stranded DNA + phosphate
